chlorocresol
Mus musculus, Comparative Toxicogenomics Database, MeSH C006984

Chlorocresol affects the activity of protein:
- Ahr, Ar (PMID 18294747)
